Pathway figure: Biosynthesis and catabolism metabolic pathways of abscisic acid (ABA) in higher plants
Paper: Unveiling the crucial roles of abscisic acid in plant physiology: implications for enhancing stress tolerance and productivity. Weiliang Mo, et al. Front Plant Sci. 2024;15(NA). PMC11617201, F3
Automatic matches of the figure's words to Homo sapiens gene names (unchecked): CTSL, NLN, C5, CNOT11, PLAC8, SLC35A2, UGT1A, UGT1A1, UGT1A2P, UGT1A3, UGT1A4, UGT1A5, UGT1A6, UGT1A7, UGT1A8, UGT1A9, UGT1A10, UGT1A11P, UGT1A12P, UGT1A13P, UGT2A1, UGT2A2, UGT2A3, UGT2B4, UGT2B7, UGT2B10, UGT2B11, UGT2B15, UGT2B17, UGT2B24P, UGT2B25P, UGT2B26P, UGT2B27P, UGT2B28, UGT2B29P, UGT3A1, UGT3A2, UGT8, CYP2B6

Caption: Biosynthesis and catabolism metabolic pathways of abscisic acid (ABA) in higher plants. The biosynthesis and catabolism pathways of ABA represent pivotal aspects of plant physiology research. ABA biosynthesis predominantly occurs in plastids and cytosol, with C40 β-carotenoids serving as the primary precursors. 9-cis-Cyclocarotenoid dioxygenase (NCED) acts as a crucial rate-limiting enzyme in the synthesis pathway. Additionally, hydrolysis of ABA-GE provides free ABA, constituting another essential mechanism for regulating ABA concentration in plants. ABA catabolism primarily involves two pathways: hydroxylation and glucosylation. With the assistance of enzymes, ABA is metabolized into inactive metabolites, which no longer exhibit biological activity in plant growth and development
